RHEA:77415: (2E)-but-2-enal + hydrogen cyanide = (2S,3E)-2-hydroxypent-3-enenitrile

Left side:
- (2E)-but-2-enal [crotonaldehyde]: CHEBI:41607; formula C4H6O, charge 0; SMILES C/C=C/C=O
- hydrogen cyanide: CHEBI:18407; formula CHN, charge 0; SMILES C#N
Right side:
- (2S,3E)-2-hydroxypent-3-enenitrile: CHEBI:197357; formula C5H7NO, charge 0; SMILES C/C=C/[C@H](O)C#N
Reaction SMILES (left to right): [H]C(=O)/C=C/C.C#N>>C/C=C/[C@H](O)C#N
Status: approved, chemically balanced.
Gene Ontology function: GO:0052891 aliphatic (S)-hydroxynitrile lyase activity
Comment: Published in: Förster S., Roos J., Effenberger F., Wajant H. and Sprauer A. The first recombinant hydroxynitrile lyase and its application in the synthesis of (S)-cyanohydrins. Angew. Chem. Int. Ed. Engl. 35:437-439 (1996) DOI=10.1002/anie.199604371
Specific form of: a monosubstituted aliphatic (S)-hydroxynitrile = an aldehyde + hydrogen cyanide (RHEA:56588)

Enzymes curated in Swiss-Prot (1 proteins, 1 organisms):
- Manihot esculenta (Cassava) (Jatropha manihot): HNL, (S)-hydroxynitrile lyase (P52705; experimental)
